Ortholog: modification methylase
KEGG ortholog K24451
Symbol: zim

[Functional classification]
* KEGG Orthology (KO) > Brite Hierarchies > Protein families: signaling and cellular processes > Prokaryotic defense system
* Prokaryotic defense system > Restriction and modification system (R-M system) > Type II R-M system > DNA methyltransferases

[Cross-references]
* COG: COG0863

[References]
* Nolling J and de Vos WM. Identification of the CTAG-recognizing restriction-modification systems MthZI and MthFI from Methanobacterium thermoformicicum and characterization of the plasmid-encoded mthZIM gene. Nucleic Acids Res 20:5047-52 (1992) PMID:1408820
